Regulon: sigM regulon
Species: Bacillus subtilis 168
Database: CoryneRegNet 7
Regulator gene: BSU_09520, RNA polymerase ECF (extracytoplasmic function)-type sigma factor (sigma(M))

Targets (3):
Operon starting at BSU_09520
  - sigM (BSU_09520), RNA polymerase ECF (extracytoplasmic function)-type sigma factor (sigma(M)): site GTAATGTGCAACTTTAAACCTTTCTTATGCGTGTATAACATAGA, experimental (DBTBS), PMID 10216858, 12207695
- yqjL (BSU_23830), putative hydrolase: experimental (DBTBS), PMID 15838020, 12207695
- ysxA (BSU_28040), conserved nucleotide-related metabolism protein: experimental (DBTBS), PMID 12775685
